Equilibrative nucleoside transporter 1 (SLC29A1, UniProt Q99808)

Organism: Homo sapiens

Function
Mediates both influx and efflux of nucleosides across the membrane (equilibrative transporter). It is sensitive (ES) to low concentrations of the inhibitor nitrobenzylmercaptopurine riboside (NBMPR) and is sodium-independent. It has a higher affinity for adenosine. Inhibited by dipyridamole and dilazep (anticancer chemotherapeutics drugs)

Transport
Mercaptopurine: Cytosol <=> Extracellular Space; Sodium: Cytosol <=> Extracellular Space; transporter in Cell Membrane
Gemcitabine: Extracellular Space => Cytoplasm; transporter in Cell Membrane